# CFH mutation
KEGG variant 3075v1, Homo sapiens
Type: Loss of function
Gene: CFH  complement factor H

[Variations]
* mutations; OmimVar: 134370

[Networks]
* Complement cascade (nt06513)

[Diseases]
* Alternative complement pathway component defects (H00104)
* Age-related macular degeneration (H00821)
* Atypical hemolytic uremic syndrome (H01434)
* Basal laminar drusen (H02108)
* C3 glomerulopathy (H02579)

[References]
* Ault BH et al. Human factor H deficiency. Mutations in framework cysteine residues and block in H protein secretion and intracellular catabolism. J Biol Chem 272:25168-75 (1997) PMID:9312129
* Servais A et al. Primary glomerulonephritis with isolated C3 deposits: a new entity which shares common genetic risk factors with haemolytic uraemic syndrome. J Med Genet 44:193-9 (2007) doi:10.1136/jmg.2006.045328
* Armento A et al. The complement system in age-related macular degeneration. Cell Mol Life Sci 78:4487-4505 (2021) doi:10.1007/s00018-021-03796-9
* Park DH et al. The Challenges and Promise of Complement Therapeutics for Ocular Diseases. Front Immunol 10:1007 (2019) doi:10.3389/fimmu.2019.01007
